Pathway figure: Role of p66SHC-dependent autophagy/mitophagy in B cells
Paper: Regulation of Selective B Cell Autophagy by the Pro-oxidant Adaptor p66SHC. Anna Onnis, et al. Front Cell Dev Biol. 2020;8:193. PMC7113388, F3
Text mining of the figure suggests these Homo sapiens genes: MTOR, MAP1LC3A, PRKAG2, PRKAA1, PRKAA2, PRKAB1, PRKAB2, PRKAG1, PRKAG3, PINK1

Caption: Role of p66SHC-dependent autophagy/mitophagy in B cells. In the presence of p66SHC, B cells undergo oxidative stress with insufficient ATP production and metabolic imbalance. The increased ADP/ATP ratio activates AMPK and enhances the autophagic flux. p66SHC impairs ATP production not only by modulating the AMPK pathway but also by dissipation of the mitochondrial membrane potential and ROS generation. The loss of mitochondrial integrity activates the PINK1-PRKN/PARKIN-mediated mitophagy pathway and increases the ubiquitination of OMM proteins, such as the Voltage-Dependent Anion Channel (VDAC) protein. The ubiquitinated proteins are recognized by the autophagic adaptor SQSTM1/p62 that mediates the recruitment of phagophore membranes through LC3 interaction. p66SHC is also able to interact with membrane-associated LC3 through an LC3-interacting region (LIR) motif and form a complex with active AMPK. Although the mitochondrial pool of p66SHC is localized in the intermembrane space, ubiquitination of OMM proteins causes OMM rupture, making mitochondrial p66SHC accessible for interaction with LC3-II to promote phagophore membrane recruitment to damaged mitochondria. Hence, p66SHC impacts cellular metabolism and mitochondrial function in B cells acting as an LC3 receptor to recruit autophagosomal membranes to dysfunctional mitochondria primed to be removed via mitophagy.
